Reaction catalysed:
- 2 a 1,2-diacyl-3-O-(beta-D-galactosyl)-sn-glycerol = a 1,2-diacyl-3-O-[beta-D-galactosyl-(1->6)-beta-D-galactosyl]-sn-glycerol + a 1,2-diacyl-sn-glycerol
Rhea reactions: 2 a 1,2-diacyl-3-O-(beta-D-galactosyl)-sn-glycerol = a 1,2-diacyl-3-O-[beta-D-galactosyl-(1->6)-beta-D-galactosyl]-sn-glycerol + a 1,2-diacyl-sn-glycerol (RHEA:15921)

Swiss-Prot proteins (2 in 2 organisms):
- Arabidopsis thaliana (Mouse-ear cress): SFR2 (Q93Y07)
- Oryza sativa subsp. japonica (Rice): SFR2 (Q8L6H7)

This is EC 2.4.1.184, galactolipid galactosyltransferase.
Other names: DGDG synthase; digalactosyldiacylglycerol synthase; galactolipid-galactolipid galactosyltransferase; GGGT; interlipid galactosyltransferase
Class: Transferases (EC 2.-.-.-) > Glycosyltransferases (EC 2.4.-.-) > Hexosyltransferases (EC 2.4.1.-)
Comments:
- The enzyme converts monogalactosyldiacylglycerol to digalactosyldiacylglycerol, trigalactosyldiacylglycerol and tetragalactosyldiacylglycerol.
- All residues are connected by beta linkages.
- The activity is localized to chloroplast envelope membranes, but it does not contribute to net galactolipid synthesis in plants, which is performed by EC 2.4.1.46 and EC 2.4.1.241.
- Note that the beta,beta-digalactosyldiacylglycerol formed by this enzyme is different from the more common alpha,beta-digalactosyldiacylglycerol formed by EC 2.4.1.241.
- The enzyme provides an important mechanism for the stabilization of the chloroplast membranes during freezing and drought stress.
